D-glycero-D-manno-heptose 7-phosphate biosynthesis in Chromohalobacter israelensis (strain ATCC BAA-138 / DSM 3043 / CIP 106854 / NCIMB 13768 / 1H11) (Chromohalobacter salexigens)

Class: Carbohydrate biosynthesis

Sub-pathway: D-glycero-alpha-D-manno-heptose 7-phosphate and D-glycero-beta-D-manno-heptose 7-phosphate from sedoheptulose 7-phosphate
Step 1 of 1: Phosphoheptose isomerase, gene gmhA (Csal_2202), UniProt Q1QVF5, EC 5.3.1.28
  2 D-sedoheptulose 7-phosphate = D-glycero-alpha-D-manno-heptose 7-phosphate + D-glycero-beta-D-manno-heptose 7-phosphate [RHEA:27489]
  Cofactors: Zn(2+)
  Location: Cytoplasm
  Function: Catalyzes the isomerization of sedoheptulose 7-phosphate in D-glycero-D-manno-heptose 7-phosphate.
  Evidence for the pathway: by sequence model
